Enzyme: protein geranylgeranyltransferase type I
EC 2.5.1.59
Class: Transferases > Transferring alkyl or aryl groups, other than methyl groups > Transferring alkyl or aryl groups, other than methyl groups (only sub-subclass identified to date)
Systematic name: geranylgeranyl-diphosphate:protein-cysteine geranyltransferase
Also called: GGTase-I; GGTaseI

## Reaction
geranylgeranyl diphosphate + protein-cysteine = S-geranylgeranyl-protein + diphosphate

## Substrates
geranylgeranyl diphosphate; protein-cysteine

## Products
S-geranylgeranyl-protein; diphosphate

## Comment
This enzyme, along with protein farnesyltransferase (EC 2.5.1.58) and protein geranylgeranyltransferase type II (EC 2.5.1.60), constitutes the protein prenyltransferase family of enzymes. Catalyses the formation of a thioether linkage between the C-1 atom of the geranylgeranyl group and a cysteine residue fourth from the C-terminus of the protein. These protein acceptors have the C-terminal sequence CA1A2X, where the terminal residue, X, is preferably leucine; serine, methionine, alanine or glutamine makes the protein a substrate for EC 2.5.1.58. The enzymes are relaxed in specificity for A1, but cannot act if A2 is aromatic. Known targets of this enzyme include most gamma-subunits of heterotrimeric G proteins and Ras-related GTPases such as members of the Ras and Rac/Rho families. A zinc metalloenzyme. The Zn2+ is required for peptide, but not for isoprenoid, substrate binding.

## Orthologs
geranylgeranyl transferase type-1 subunit beta (PGTB1, K11713): human PGGT1B; budding yeast CDC43; Arabidopsis PGGT-I
protein farnesyltransferase/geranylgeranyltransferase type-1 subunit alpha (FNTA, K05955): human FNTA; budding yeast RAM2; Arabidopsis FTA

## History
EC 2.5.1.59 created 2003

## References
Casey PJ and Seabra MC. Protein prenyltransferases. J Biol Chem 271:5289-92 (1996) PMID:8621375
Zhang FL and Casey PJ. Influence of metal ions on substrate binding and catalytic activity of mammalian protein geranylgeranyltransferase type-I. Biochem J 320 ( Pt 3):925-32 (1996) PMID:9003382
Gibbs RA. Prenyl transfer and the enzymes of terpenoid and steroid biosynthesis. In: Sinnott M (ed). Comprehensive Biological Catalysis. A Mechanistic Reference. Vol. 1. San Diego, CA: Academic Press; 1998. p. 31-118.
